superpathway of glycol metabolism and degradation

Organisms with evidence: Escherichia coli K-12 substr. MG1655, Pseudomonas putida
Source: MetaCyc
The source copy stores no step order; order and directions below are inferred from shared metabolites.

Steps:
1. ethylene glycol + NAD+ <=> glycolaldehyde + NADH + H+ (EC 1.1.1.77; GLYCOLALDREDUCT-RXN)
   enzyme: glycolaldehyde reductase [Saccharomyces cerevisiae], encoded by YLL056C; inhibited by Mn2+, Zn2+, Ni2+, Cu2+, Ca2+
   enzyme: glycolaldehyde reductase [Escherichia coli], encoded by fucO (b2799); cofactors: Fe2+; inhibited by Zn2+; located in cytosol
2. glycolaldehyde + H2O + NAD+ => glycolate + NADH + 2 H+ (EC 1.2.1.21; GLYCOLALD-DEHYDROG-RXN)
   enzyme: glycolaldehyde dehydrogenase [Escherichia coli], encoded by aldA (b1415); inhibited by Zn2+, glycolaldehyde; located in cytosol
3. an electron-transfer quinone [out] + glycolate => an electron-transfer quinol [out] + glyoxylate (EC 1.1.99.14; RXN0-7229)
   enzyme: glycolate dehydrogenase [Escherichia coli], encoded by glcD (b2979) + glcE (b4468) + glcF (b4467); located in inner membrane (sensu Gram-negative Bacteria), cytosol
4. H+ + 2 glyoxylate => CO2 + tartronate semialdehyde (EC 4.1.1.47; GLYOCARBOLIG-RXN)
   enzyme: glyoxylate carboligase [Escherichia coli], encoded by gcl (b0507); cofactors: FAD, thiamine diphosphate, Mg2+; activated by Na+, K+, a -SH Compound, ammonium chloride; inhibited by ubiquinone-0, p-hydroxymercuribenzoate, Cu2+, dithionite, Hg2+
5. tartronate semialdehyde + NAD(P)H + H+ => (R)-glycerate + NAD(P)+ (EC 1.1.1.60; TSA-REDUCT-RXN)
   enzyme: tartronate semialdehyde reductase [Escherichia coli], encoded by garR (b3125); located in cytosol
6. (R)-glycerate + ATP => H+ + 2-phospho-D-glycerate + ADP (EC 2.7.1.165; GKI-RXN)
   enzyme: glycerate 2-kinase [Escherichia coli], encoded by glxK (b0514), garK (b3124); located in cytosol
   enzyme: glycerate 2-kinase, gene not recorded; activated by ammonium (allosteric), K+ (allosteric)
   enzyme: glycerate 2-kinase [Pseudomonas simiae], encoded by PS417_13970 (A0A1N7UI49)
   enzyme: glycerate 2-kinase, gene not recorded
   enzyme: glycerate 2-kinase [Sulfolobus tokodaii], encoded by ST2037 (STK_20370); cofactors: Co2+
   enzyme: glycerate 2-kinase [Methylobacterium extorquens], encoded by gckA; located in cytosol
7. acetyl-CoA + H2O + glyoxylate => H+ + (S)-malate + coenzyme A (EC 2.3.3.9; MALSYN-RXN)
   enzyme: malate synthase A [Escherichia coli], encoded by aceB (b4014); cofactors: Mg2+; inhibited by pyruvate (competitive), oxalate (competitive); located in cytosol
   enzyme: malate synthase, gene not recorded
   enzyme: Malate synthase G GlcB [Mycobacterium tuberculosis], encoded by glcB (Rv1837c); located in inner membrane (sensu Actinobacteria), cytosol, cell wall (sensu Actinobacteria), extracellular space
   enzyme: malate synthase [Sulfolobus solfataricus], encoded by SSO1334 (Q97YI7)
   enzyme: malate synthase G [Escherichia coli], encoded by glcB (b2976); cofactors: Mg2+; inhibited by pyruvate, glycolate (competitive), oxalate (competitive); located in cytosol
   enzyme: malate synthase [Mycobacterium tuberculosis], encoded by glcB (Rv1837c); cofactors: Mn2+, Mg2+; inhibited by 3-bromopyruvate, (S)-malate, oxalate, phosphoenolpyruvate; located in inner membrane (sensu Actinobacteria), cytosol, cell wall (sensu Actinobacteria), extracellular space
   enzyme: malate synthase [Arabidopsis thaliana], encoded by MLS (At5g03860)
   enzyme: malate synthase [Saccharomyces cerevisiae], encoded by DAL7 (YIR031C), MLS1 (YNL117W)
   enzyme: malate synthase [Homo sapiens], encoded by CLYBL (Q8N0X4); cofactors: Mg2+
   follows step 3

Genes (20): YLL056C, fucO, aldA, glcD, glcE, glcF, gcl, garR, glxK, PS417_13970, garK, ST2037, gckA, aceB, glcB, SSO1334, MLS, DAL7, MLS1, CLYBL

Identifier: GLYCOL-GLYOXDEG-PWY
Pathway class: Alcohol Degradation
Sub-pathways: glycolate and glyoxylate degradation II; glycolate and glyoxylate degradation I; ethylene glycol degradation
Linked pathways: 2-phospho-D-glycerate -> glycolysis I (from glucose 6-phosphate); (S)-malate -> TCA cycle I (prokaryotic); 3-phospho-D-glycerate -> glycolysis I (from glucose 6-phosphate)
Expected taxonomic range: Bacteria
Key reactions: glyoxylate carboligase
References: PMID 23023748

Summary:
Ethylene glycol has many applications commercially. It is used in antifreeze solutions and for the chemical synthesis of glyoxal, glycolate and glyoxylate. Glyoxylate is a building block for a variety of molecules of industrial interest. While Escherichia coli encodes the enzymes shown in this pathway by which it can degrade ethylene glycol to glyoxylate and subsequently 3-phosphoglycerate which can enter central metabolism through glycolysis, wild type cannot metabolize this alcohol at a sufficient rate to support growth. However, certain mutant strains with altered patterns of gene expression, can grow on ethylene glycol as a total source of carbon and energy. Some strains of Pseudomonas putida may also express all or part of this pathway and are hence able to metabolize ethylene glycol to glyoxylate or further [PMID 23023748].
